Reaction: H2O2 + 2 p-Hydroxybenzyl alcohol <-> 2 H2O + 2 4-(Hydroxymethyl)phenoxy radical (SABIO-RK)

Armoracia rusticana: peroxidase (EC 1.11.1.7). Source: Differential substrate behaviour of phenol and aniline derivatives during oxidation by horseradish peroxidase: kinetic evidence for a two-step mechanism (PMID 15158733).
  - p-Hydroxybenzyl alcohol + H2O2 => H2O + 4-(Hydroxymethyl)phenoxy radical; rate law Ping Pong Uni-Uni Bi-Bi; pH 7; kcat 404 ± 31 s^-1, rate const. 4.6e+05 ± 3.5e+04 M^-1 s^-1, Km(p-Hydroxybenzyl alcohol) 0.00089 ± 0.0001 M, Km(H2O2) 2.406e-05 ± 2.69e-06 M, rate const. 504 ± 59 s^-1, concentration(unknown compound) 4e-10 to 1e-09 M